Organism: Homo sapiens
Source: PhosphoSitePlus regulatory sites

Modified sites with a known effect (3):
- K122 sumoylation: GMLDPAEkDEKGMPV | domain AhpC-TSA | function: sumoylation; protein degradation | PMID 28055018
- K142 sumoylation: FVFGPDKkLKLSILY | domain AhpC-TSA | function: sumoylation; protein degradation | PMID 28055018
- T177 phosphorylation: TAEKRVAtPVDWKDG | domain 1-cysPrx_C | function: enzymatic activity, induced | note: essential for optimum PLA2 activity; in vitro | PMID 19140803; 28055018

Protein: PRDX6 (peroxiredoxin 6)
Protein type: Amino Acid Metabolism - phenylalanine; EC 1.11.1.15; EC 1.11.1.9; Energy Metabolism - methane; Oxidoreductase; Phospholipase
UniProt: P30041
